ATP + dTMP = ADP + dTDP ( Pyrimidine Nucleotides and Nucleosides metabolism )

Organism: Homo sapiens
Source: INOH (Pathway Commons 12) MI0031386

Steps:

(1) Phosphorylation
Reaction: ATP + dTMP <=> dTDP + ADP
Compartment: cell
Catalysed by: DTYMK
Follows, from another pathway: ATP + dTDP = ADP + dTTP ( Pyrimidine Nucleotides and Nucleosides metabolism )

Members (1): DTYMK